Reaction: GDP (MNXM1103287) + ALeb glycolipid (MNXM13390) = Type IA glycolipid (MNXM41055) + GDP-L-fucose (MNXM731357)
Not balanced or not checked.
Compounds:
- GDP (MNXM1103287; keggG:G10620)
- ALeb glycolipid (MNXM13390; keggG:G00043)
- Type IA glycolipid (MNXM41055; biggM:acgalfucgalacglcgalgluside_hs), C59H102N3O32*, charge 0, SMILES [*]C(=O)N[C@@H](CO[C@@H]1O[C@H](CO)[C@@H](O[C@@H]2O[C@H](CO)[C@H](O)[C@H](O[C@@H]3O[C@H](CO)[C@@H](O)[C@H](O[C@@H]4O[C@H](CO)[C@H](O)[C@H](O[C@H]5O[C@H](CO)[C@H](O)[C@H](O)[C@H]5NC(C)=O)[C@H]4O[C@@H]4O[C@@H](C)[C@@H](O)[C@@H](O)[C@@H]4O)[C@H]3NC(C)=O)[C@H]2O)[C@H](O)[C@H]1O)[C@H](O)/C=C/CCCCCCCCCCCCC
- GDP-L-fucose (MNXM731357; keggG:G10615)

The same reaction in each source database:
- KEGG: GDP-L-fucose + Type IA glycolipid <=> GDP + ALeb glycolipid

Names: 3-galactosyl-N-acetylglucosaminide 4-alpha-L-fucosyltransferase
EC numbers: 2.4.1.65 (3-galactosyl-N-acetylglucosaminide 4-alpha-L-fucosyltransferase)
Source identifiers: KEGG R06162
MetaNetX MNXR110041
